A mathematical model

77. outflow heart N-acetylcysteine (NAC): N-acetylcysteine (NAC) (heart) [heart] => N-acetylcysteine (NAC) (venous blood) [venous blood]
   rate = Qhe * Che_nac / Kphe_nac * BP_nac
78. inflow kidney N-acetylcysteine (NAC): N-acetylcysteine (NAC) (arterial blood) [arterial blood] => N-acetylcysteine (NAC) (kidney) [kidney]
   rate = Qki * Car_nac
79. outflow kidney N-acetylcysteine (NAC): N-acetylcysteine (NAC) (kidney) [kidney] => N-acetylcysteine (NAC) (venous blood) [venous blood]
   rate = Qki * Cki_nac / Kpki_nac * BP_nac
80. inflow gut N-acetylcysteine (NAC): N-acetylcysteine (NAC) (arterial blood) [arterial blood] => N-acetylcysteine (NAC) (gut) [gut]
   rate = Qgu * Car_nac
81. outflow gut N-acetylcysteine (NAC): N-acetylcysteine (NAC) (gut) [gut] => N-acetylcysteine (NAC) (liver) [liver]
   rate = Qgu * Cgu_nac / Kpgu_nac * BP_nac
82. inflow spleen N-acetylcysteine (NAC): N-acetylcysteine (NAC) (arterial blood) [arterial blood] => N-acetylcysteine (NAC) (spleen) [spleen]
   rate = Qsp * Car_nac
83. outflow spleen N-acetylcysteine (NAC): N-acetylcysteine (NAC) (spleen) [spleen] => N-acetylcysteine (NAC) (liver) [liver]
   rate = Qsp * Csp_nac / Kpsp_nac * BP_nac
84. inflow liver N-acetylcysteine (NAC): N-acetylcysteine (NAC) (arterial blood) [arterial blood] => N-acetylcysteine (NAC) (liver) [liver]
   rate = Qha * Car_nac
85. outflow liver N-acetylcysteine (NAC): N-acetylcysteine (NAC) (liver) [liver] => N-acetylcysteine (NAC) (venous blood) [venous blood]
   rate = Qh * Cli_nac / Kpli_nac * BP_nac

Rules and equations
- CO = BW * COBW + max(HR - HRrest, 0) * COHRI / 60
- QC = CO / 1000 * 3600
- Vhe = BW * FVhe
- Vgu = BW * FVgu
- Vki = BW * FVki
- Vli = BW * FVli
- Vlu = BW * FVlu
- Vsp = BW * FVsp
- Vve = BW * FVve
- Var = BW * FVar
- Vpl = BW * FVpl
- Vre = BW * FVre
- Vplas_ven = Vpl * Vve / (Vve + Var)
- Vplas_art = Vpl * Var / (Vve + Var)
- Qhe = QC * FQhe
- Qgu = QC * FQgu
- Qki = QC * FQki
- Qh = QC * FQh
- Qha = Qh - Qgu - Qsp
- Qlu = QC * FQlu
- Qsp = QC * FQsp
- Qre = QC * FQre
- Abody_apap = (Aar_apap + Agu_apap + Aki_apap + Ali_apap + Alu_apap + Asp_apap + Are_apap + Ave_apap) * Mr_apap
- Cpl_ve_apap = Cve_apap / BP_apap
- Cli_free_apap = Cli_apap * fup_apap
- Cki_free_apap = Cki_apap * fup_apap
- Ki_apap = 1.386 / ti_apap * 3600
- Cve_apap = Ave_apap / Vve
- Xve_apap = Ave_apap * Mr_apap
- Mve_apap = Ave_apap / Vve * Mr_apap
- Cgu_apap = Agu_apap / Vgu
- Xgu_apap = Agu_apap * Mr_apap
- Mgu_apap = Agu_apap / Vgu * Mr_apap
- Che_apap = Ahe_apap / Vhe
- Xhe_apap = Ahe_apap * Mr_apap
- Mhe_apap = Ahe_apap / Vhe * Mr_apap
- Cki_apap = Aki_apap / Vki
- Xki_apap = Aki_apap * Mr_apap
- Mki_apap = Aki_apap / Vki * Mr_apap
- Cli_apap = Ali_apap / Vli
- Xli_apap = Ali_apap * Mr_apap
- Mli_apap = Ali_apap / Vli * Mr_apap
- Clu_apap = Alu_apap / Vlu
- Xlu_apap = Alu_apap * Mr_apap
- Mlu_apap = Alu_apap / Vlu * Mr_apap
- Csp_apap = Asp_apap / Vsp
- Xsp_apap = Asp_apap * Mr_apap
- Msp_apap = Asp_apap / Vsp * Mr_apap
- Cre_apap = Are_apap / Vre
- Xre_apap = Are_apap * Mr_apap
- Mre_apap = Are_apap / Vre * Mr_apap
- Car_apap = Aar_apap / Var
- Xar_apap = Aar_apap * Mr_apap
- Mar_apap = Aar_apap / Var * Mr_apap
- Abody_apap_glu = (Aar_apap_glu + Agu_apap_glu + Aki_apap_glu + Ali_apap_glu + Alu_apap_glu + Asp_apap_glu + Are_apap_glu + Ave_apap_glu) * Mr_apap_glu
- Cpl_ve_apap_glu = Cve_apap_glu / BP_apap_glu
- Cli_free_apap_glu = Cli_apap_glu * fup_apap_glu
- Cki_free_apap_glu = Cki_apap_glu * fup_apap_glu
- Ki_apap_glu = 1.386 / ti_apap_glu * 3600
- Cve_apap_glu = Ave_apap_glu / Vve
- Xve_apap_glu = Ave_apap_glu * Mr_apap_glu
- Mve_apap_glu = Ave_apap_glu / Vve * Mr_apap_glu
- Cgu_apap_glu = Agu_apap_glu / Vgu
- Xgu_apap_glu = Agu_apap_glu * Mr_apap_glu
- Mgu_apap_glu = Agu_apap_glu / Vgu * Mr_apap_glu
- Che_apap_glu = Ahe_apap_glu / Vhe
- Xhe_apap_glu = Ahe_apap_glu * Mr_apap_glu
- Mhe_apap_glu = Ahe_apap_glu / Vhe * Mr_apap_glu
- Cki_apap_glu = Aki_apap_glu / Vki
- Xki_apap_glu = Aki_apap_glu * Mr_apap_glu
- Mki_apap_glu = Aki_apap_glu / Vki * Mr_apap_glu
- Cli_apap_glu = Ali_apap_glu / Vli
- Xli_apap_glu = Ali_apap_glu * Mr_apap_glu
- Mli_apap_glu = Ali_apap_glu / Vli * Mr_apap_glu
- Clu_apap_glu = Alu_apap_glu / Vlu
- Xlu_apap_glu = Alu_apap_glu * Mr_apap_glu
- Mlu_apap_glu = Alu_apap_glu / Vlu * Mr_apap_glu
- Csp_apap_glu = Asp_apap_glu / Vsp
- Xsp_apap_glu = Asp_apap_glu * Mr_apap_glu
- Msp_apap_glu = Asp_apap_glu / Vsp * Mr_apap_glu
- Cre_apap_glu = Are_apap_glu / Vre
- Xre_apap_glu = Are_apap_glu * Mr_apap_glu
- Mre_apap_glu = Are_apap_glu / Vre * Mr_apap_glu
- Car_apap_glu = Aar_apap_glu / Var
- Xar_apap_glu = Aar_apap_glu * Mr_apap_glu
- Mar_apap_glu = Aar_apap_glu / Var * Mr_apap_glu
- Abody_apap_sul = (Aar_apap_sul + Agu_apap_sul + Aki_apap_sul + Ali_apap_sul + Alu_apap_sul + Asp_apap_sul + Are_apap_sul + Ave_apap_sul) * Mr_apap_sul
- Cpl_ve_apap_sul = Cve_apap_sul / BP_apap_sul
- Cli_free_apap_sul = Cli_apap_sul * fup_apap_sul
- Cki_free_apap_sul = Cki_apap_sul * fup_apap_sul
- Ki_apap_sul = 1.386 / ti_apap_sul * 3600
- Cve_apap_sul = Ave_apap_sul / Vve
- Xve_apap_sul = Ave_apap_sul * Mr_apap_sul
- Mve_apap_sul = Ave_apap_sul / Vve * Mr_apap_sul
- Cgu_apap_sul = Agu_apap_sul / Vgu
- Xgu_apap_sul = Agu_apap_sul * Mr_apap_sul
- Mgu_apap_sul = Agu_apap_sul / Vgu * Mr_apap_sul
- Che_apap_sul = Ahe_apap_sul / Vhe
- Xhe_apap_sul = Ahe_apap_sul * Mr_apap_sul
- Mhe_apap_sul = Ahe_apap_sul / Vhe * Mr_apap_sul
- Cki_apap_sul = Aki_apap_sul / Vki
- Xki_apap_sul = Aki_apap_sul * Mr_apap_sul
- Mki_apap_sul = Aki_apap_sul / Vki * Mr_apap_sul
- Cli_apap_sul = Ali_apap_sul / Vli
- Xli_apap_sul = Ali_apap_sul * Mr_apap_sul
- Mli_apap_sul = Ali_apap_sul / Vli * Mr_apap_sul
- Clu_apap_sul = Alu_apap_sul / Vlu
- Xlu_apap_sul = Alu_apap_sul * Mr_apap_sul
- Mlu_apap_sul = Alu_apap_sul / Vlu * Mr_apap_sul
- Csp_apap_sul = Asp_apap_sul / Vsp
- Xsp_apap_sul = Asp_apap_sul * Mr_apap_sul
- Msp_apap_sul = Asp_apap_sul / Vsp * Mr_apap_sul
- Cre_apap_sul = Are_apap_sul / Vre
- Xre_apap_sul = Are_apap_sul * Mr_apap_sul
- Mre_apap_sul = Are_apap_sul / Vre * Mr_apap_sul
- Car_apap_sul = Aar_apap_sul / Var
- Xar_apap_sul = Aar_apap_sul * Mr_apap_sul
- Mar_apap_sul = Aar_apap_sul / Var * Mr_apap_sul
- Abody_apap_cys = (Aar_apap_cys + Agu_apap_cys + Aki_apap_cys + Ali_apap_cys + Alu_apap_cys + Asp_apap_cys + Are_apap_cys + Ave_apap_cys) * Mr_apap_cys
- Cpl_ve_apap_cys = Cve_apap_cys / BP_apap_cys
- Cli_free_apap_cys = Cli_apap_cys * fup_apap_cys
- Cki_free_apap_cys = Cki_apap_cys * fup_apap_cys
- Ki_apap_cys = 1.386 / ti_apap_cys * 3600
- Cve_apap_cys = Ave_apap_cys / Vve
- Xve_apap_cys = Ave_apap_cys * Mr_apap_cys
- Mve_apap_cys = Ave_apap_cys / Vve * Mr_apap_cys
- Cgu_apap_cys = Agu_apap_cys / Vgu
- Xgu_apap_cys = Agu_apap_cys * Mr_apap_cys
- Mgu_apap_cys = Agu_apap_cys / Vgu * Mr_apap_cys
- Che_apap_cys = Ahe_apap_cys / Vhe
- Xhe_apap_cys = Ahe_apap_cys * Mr_apap_cys
- Mhe_apap_cys = Ahe_apap_cys / Vhe * Mr_apap_cys
- Cki_apap_cys = Aki_apap_cys / Vki
- Xki_apap_cys = Aki_apap_cys * Mr_apap_cys
- Mki_apap_cys = Aki_apap_cys / Vki * Mr_apap_cys
- Cli_apap_cys = Ali_apap_cys / Vli
- Xli_apap_cys = Ali_apap_cys * Mr_apap_cys
- Mli_apap_cys = Ali_apap_cys / Vli * Mr_apap_cys
- Clu_apap_cys = Alu_apap_cys / Vlu
- Xlu_apap_cys = Alu_apap_cys * Mr_apap_cys
- Mlu_apap_cys = Alu_apap_cys / Vlu * Mr_apap_cys
- Csp_apap_cys = Asp_apap_cys / Vsp
- Xsp_apap_cys = Asp_apap_cys * Mr_apap_cys
- Msp_apap_cys = Asp_apap_cys / Vsp * Mr_apap_cys
- Cre_apap_cys = Are_apap_cys / Vre
- Xre_apap_cys = Are_apap_cys * Mr_apap_cys
- Mre_apap_cys = Are_apap_cys / Vre * Mr_apap_cys
- Car_apap_cys = Aar_apap_cys / Var
- Xar_apap_cys = Aar_apap_cys * Mr_apap_cys
- Mar_apap_cys = Aar_apap_cys / Var * Mr_apap_cys
- Abody_nac = (Aar_nac + Agu_nac + Aki_nac + Ali_nac + Alu_nac + Asp_nac + Are_nac + Ave_nac) * Mr_nac
- Cpl_ve_nac = Cve_nac / BP_nac
- Cli_free_nac = Cli_nac * fup_nac
- Cki_free_nac = Cki_nac * fup_nac
- Ki_nac = 1.386 / ti_nac * 3600
- Cve_nac = Ave_nac / Vve
- Xve_nac = Ave_nac * Mr_nac
- Mve_nac = Ave_nac / Vve * Mr_nac
- Cgu_nac = Agu_nac / Vgu
- Xgu_nac = Agu_nac * Mr_nac
- Mgu_nac = Agu_nac / Vgu * Mr_nac
- Che_nac = Ahe_nac / Vhe
- Xhe_nac = Ahe_nac * Mr_nac
- Mhe_nac = Ahe_nac / Vhe * Mr_nac
- Cki_nac = Aki_nac / Vki
- Xki_nac = Aki_nac * Mr_nac
- Mki_nac = Aki_nac / Vki * Mr_nac
- Cli_nac = Ali_nac / Vli
- Xli_nac = Ali_nac * Mr_nac
- Mli_nac = Ali_nac / Vli * Mr_nac
- Clu_nac = Alu_nac / Vlu
- Xlu_nac = Alu_nac * Mr_nac
- Mlu_nac = Alu_nac / Vlu * Mr_nac
- Csp_nac = Asp_nac / Vsp
- Xsp_nac = Asp_nac * Mr_nac
- Msp_nac = Asp_nac / Vsp * Mr_nac
- Cre_nac = Are_nac / Vre
- Xre_nac = Are_nac * Mr_nac
- Mre_nac = Are_nac / Vre * Mr_nac
- Car_nac = Aar_nac / Var
- Xar_nac = Aar_nac * Mr_nac
- Mar_nac = Aar_nac / Var * Mr_nac
- d(D_apap)/dt = (-Absorption_apap) * Mr_apap
- d(DIV_apap)/dt = (-Injection_apap) * Mr_apap
- d(D_apap_glu)/dt = (-Absorption_apap_glu) * Mr_apap_glu
- d(DIV_apap_glu)/dt = (-Injection_apap_glu) * Mr_apap_glu
- d(D_apap_sul)/dt = (-Absorption_apap_sul) * Mr_apap_sul
- d(DIV_apap_sul)/dt = (-Injection_apap_sul) * Mr_apap_sul
- d(D_apap_cys)/dt = (-Absorption_apap_cys) * Mr_apap_cys
- d(DIV_apap_cys)/dt = (-Injection_apap_cys) * Mr_apap_cys
- d(D_nac)/dt = (-Absorption_nac) * Mr_nac
- d(DIV_nac)/dt = (-Injection_nac) * Mr_nac

Functions
- max(x, y) = {x if x > y; otherwise y}
- min(x, y) = {x if x < y; otherwise y}

Parameters
BW (body weight) = 70 10^3 gram; HR (heart rate [1/min]) = 70 60*second^-1; HRrest (heart rate at rest [1/min]) = 70 60*second^-1; COHRI (increase of cardiac output per heartbeat [ml/min*min]) = 150 10^-3 litre; COBW (cardiac output per bodyweight [ml/s/kg]) = 1.548 10^-3 litre second^-1 10^3 gram^-1; FVre (rest of body fractional tissue volume) = 0.8231 litre 10^3 gram^-1; FVhe (heart fractional tissue volume) = 0.0047 litre 10^3 gram^-1; FVgu (gut fractional tissue volume) = 0.0171 litre 10^3 gram^-1; FVki (kidney fractional tissue volume) = 0.0044 litre 10^3 gram^-1; FVli (liver fractional tissue volume) = 0.021 litre 10^3 gram^-1; FVlu (lung fractional tissue volume) = 0.0076 litre 10^3 gram^-1; FVsp (spleen fractional tissue volume) = 0.0026 litre 10^3 gram^-1
FVve (venous fractional tissue volume) = 0.0514 litre 10^3 gram^-1; FVar (arterial fractional tissue volume) = 0.0257 litre 10^3 gram^-1; FVpl (plasma fractional tissue volume) = 0.0424 litre 10^3 gram^-1; FQhe (heart fractional tissue blood flow) = 0.04; FQgu (gut fractional tissue blood flow) = 0.146462; FQki (kidney fractional tissue blood flow) = 0.19; FQh (hepatic (venous side) fractional tissue blood flow) = 0.215385; FQlu (lung fractional tissue blood flow) = 1; FQsp (spleen fractional tissue blood flow) = 0.017231; FQre (rest of body fractional tissue blood flow) = 0.390922; D_apap (oral dose apap [mg]) = 0 10^-3 gram; DIV_apap (iv dose apap [mg]) = 0 10^-3 gram
IVDOSE_apap (IV bolus dose apap [mg]) = 0 10^-3 gram; PODOSE_apap (oral bolus dose apap [mg]) = 0 10^-3 gram; Ka_apap (Ka [1/hr] absorption apap) = 2.5 3600*second^-1; F_apap (fraction absorbed apap) = 0.87; ti_apap (injection time apap [s]) = 10 second; Mr_apap (Molecular weight apap [g/mole]) = 151.16 gram mole^-1; fup_apap (fraction unbound in plasma apap) = 1; BP_apap (blood to plasma ratio apap) = 1; fumic_apap (fraction unbound in microsomes apap) = 1; CLrenal_apap (renal clearance apap [L/hr]) = 0.714 litre 3600*second^-1; Kpgu_apap (gut plasma partition coefficient) = 1; Kphe_apap (heart plasma partition coefficient) = 1
Kpki_apap (kidney plasma partition coefficient) = 1; Kpli_apap (liver plasma partition coefficient) = 1; Kplu_apap (lung plasma partition coefficient) = 1; Kpsp_apap (spleen plasma partition coefficient) = 1; Kpre_apap (rest plasma partition coefficient) = 0.8; D_apap_glu (oral dose apap_glu [mg]) = 0 10^-3 gram; DIV_apap_glu (iv dose apap_glu [mg]) = 0 10^-3 gram; IVDOSE_apap_glu (IV bolus dose apap_glu [mg]) = 0 10^-3 gram; PODOSE_apap_glu (oral bolus dose apap_glu [mg]) = 0 10^-3 gram; Ka_apap_glu (Ka [1/hr] absorption apap_glu) = 2.5 3600*second^-1; F_apap_glu (fraction absorbed apap_glu) = 1; ti_apap_glu (injection time apap_glu [s]) = 10 second
Mr_apap_glu (Molecular weight apap_glu [g/mole]) = 327.29 gram mole^-1; fup_apap_glu (fraction unbound in plasma apap_glu) = 1; BP_apap_glu (blood to plasma ratio apap_glu) = 1; fumic_apap_glu (fraction unbound in microsomes apap_glu) = 1; CLrenal_apap_glu (renal clearance apap_glu [L/hr]) = 8.4 litre 3600*second^-1; Kpgu_apap_glu (gut plasma partition coefficient) = 1; Kphe_apap_glu (heart plasma partition coefficient) = 1; Kpki_apap_glu (kidney plasma partition coefficient) = 1; Kpli_apap_glu (liver plasma partition coefficient) = 1; Kplu_apap_glu (lung plasma partition coefficient) = 1; Kpsp_apap_glu (spleen plasma partition coefficient) = 1; Kpre_apap_glu (rest plasma partition coefficient) = 0.8
D_apap_sul (oral dose apap_sul [mg]) = 0 10^-3 gram; DIV_apap_sul (iv dose apap_sul [mg]) = 0 10^-3 gram; IVDOSE_apap_sul (IV bolus dose apap_sul [mg]) = 0 10^-3 gram; PODOSE_apap_sul (oral bolus dose apap_sul [mg]) = 0 10^-3 gram; Ka_apap_sul (Ka [1/hr] absorption apap_sul) = 2.5 3600*second^-1; F_apap_sul (fraction absorbed apap_sul) = 1; ti_apap_sul (injection time apap_sul [s]) = 10 second; Mr_apap_sul (Molecular weight apap_sul [g/mole]) = 231.23 gram mole^-1; fup_apap_sul (fraction unbound in plasma apap_sul) = 1; BP_apap_sul (blood to plasma ratio apap_sul) = 1; fumic_apap_sul (fraction unbound in microsomes apap_sul) = 1; CLrenal_apap_sul (renal clearance apap_sul [L/hr]) = 9.6 litre 3600*second^-1
Kpgu_apap_sul (gut plasma partition coefficient) = 1; Kphe_apap_sul (heart plasma partition coefficient) = 1; Kpki_apap_sul (kidney plasma partition coefficient) = 1; Kpli_apap_sul (liver plasma partition coefficient) = 1; Kplu_apap_sul (lung plasma partition coefficient) = 1; Kpsp_apap_sul (spleen plasma partition coefficient) = 1; Kpre_apap_sul (rest plasma partition coefficient) = 0.8; D_apap_cys (oral dose apap_cys [mg]) = 0 10^-3 gram; DIV_apap_cys (iv dose apap_cys [mg]) = 0 10^-3 gram; IVDOSE_apap_cys (IV bolus dose apap_cys [mg]) = 0 10^-3 gram; PODOSE_apap_cys (oral bolus dose apap_cys [mg]) = 0 10^-3 gram; Ka_apap_cys (Ka [1/hr] absorption apap_cys) = 2.5 3600*second^-1
F_apap_cys (fraction absorbed apap_cys) = 1; ti_apap_cys (injection time apap_cys [s]) = 10 second; Mr_apap_cys (Molecular weight apap_cys [g/mole]) = 270.31 gram mole^-1; fup_apap_cys (fraction unbound in plasma apap_cys) = 1; BP_apap_cys (blood to plasma ratio apap_cys) = 1; fumic_apap_cys (fraction unbound in microsomes apap_cys) = 1; CLrenal_apap_cys (renal clearance apap_cys [L/hr]) = 24.96 litre 3600*second^-1; Kpgu_apap_cys (gut plasma partition coefficient) = 1; Kphe_apap_cys (heart plasma partition coefficient) = 1; Kpki_apap_cys (kidney plasma partition coefficient) = 1; Kpli_apap_cys (liver plasma partition coefficient) = 1; Kplu_apap_cys (lung plasma partition coefficient) = 1
Kpsp_apap_cys (spleen plasma partition coefficient) = 1; Kpre_apap_cys (rest plasma partition coefficient) = 0.8; D_nac (oral dose nac [mg]) = 0 10^-3 gram; DIV_nac (iv dose nac [mg]) = 0 10^-3 gram; IVDOSE_nac (IV bolus dose nac [mg]) = 0 10^-3 gram; PODOSE_nac (oral bolus dose nac [mg]) = 0 10^-3 gram; Ka_nac (Ka [1/hr] absorption nac) = 2.5 3600*second^-1; F_nac (fraction absorbed nac) = 1; ti_nac (injection time nac [s]) = 10 second; Mr_nac (Molecular weight nac [g/mole]) = 163.2 gram mole^-1; fup_nac (fraction unbound in plasma nac) = 1; BP_nac (blood to plasma ratio nac) = 1
fumic_nac (fraction unbound in microsomes nac) = 1; CLrenal_nac (renal clearance nac [L/hr]) = 0 litre 3600*second^-1; Kpgu_nac (gut plasma partition coefficient) = 1; Kphe_nac (heart plasma partition coefficient) = 1; Kpki_nac (kidney plasma partition coefficient) = 1; Kpli_nac (liver plasma partition coefficient) = 1; Kplu_nac (lung plasma partition coefficient) = 1; Kpsp_nac (spleen plasma partition coefficient) = 1; Kpre_nac (rest plasma partition coefficient) = 1

Initial assignments
- DIV_apap = IVDOSE_apap
- D_apap = PODOSE_apap
- DIV_apap_glu = IVDOSE_apap_glu
- D_apap_glu = PODOSE_apap_glu
- DIV_apap_sul = IVDOSE_apap_sul
- D_apap_sul = PODOSE_apap_sul
- DIV_apap_cys = IVDOSE_apap_cys
- D_apap_cys = PODOSE_apap_cys
- DIV_nac = IVDOSE_nac
- D_nac = PODOSE_nac

This is apap_body_3 (SBML model, repository matthiaskoenig/sbmlutils).



PKPD model for clearance of paracetamol.
Description
This model is a physiologically based pharmacokinetic/pharmacodynamics model (PKPD) encoded in SBML format.
The model describes the distribution of the substances in the systemic circulation and the respective hepatic and renal clearance.
The content of this model has been carefully created in a manual research effort.
This file has been created by Matthias Koenig.
Copyright © 2019 Matthias Koenig.
Redistribution and use of any part of this model, with or without modification, are permitted provided that the following conditions are met:
Redistributions of this SBML file must retain the above copyright notice, this list of conditions and the following disclaimer.
Redistributions in a different form must reproduce the above copyright notice, this list of conditions and the following disclaimer in the documentation and/or other materials provided with the distribution. (part 2 of 2)